MNXR130114: reaction in the MetaNetX namespace

Reaction: Fe(2+) (MNXM1370983) + mesoporphyrin IX (MNXM726441) = Mesoheme (MNXM168305)
Not balanced or not checked.
EC numbers: 4.99.1.1 (Transferred entry: 4.98.1.1)

The same reaction in each source database:
- SABIO-RK 10871: Fe2+ + Mesoporphyrin IX = 2 H+ + Mesoheme
